Text mining of the figure suggests these Homo sapiens genes: MLEC, STT3A, RPN1

Caption: A. CoV nsp2 homologs interact with MLEC when measured by protein expression in HEK293T cells. Knockdown of MLEC results in loss of infectious MHV production and SARS-CoV-2 replication.B. During MHV infection, MLEC loses many basal interactors while maintaining interactions with the OST complex. Nsp2 interacts with core components of the OST, including RPN1, STT3A, and DDOST.C. MLEC promotes biogenesis of CoV nsps and subsequent replicase formation. In addition, MLEC knockdown results in suppression of Spike glycopeptides, likely through the canonical role of MLEC in the glycoprotein quality control pathway
Paper: The glycoprotein quality control factor Malectin promotes coronavirus replication and viral protein biogenesis. Jonathan P. Davies, et al. bioRxiv. 2025 Aug 11;NA(NA). PMC11185542, F7
Pathway figure: The role of MLEC in coronavirus replication
